acyl phosphatidylglycerol tetradec-7-enoyl (cpd15404) in ModelSEED biochemistry

formula C48H86O11P, charge -1, mass 869.0

BiGG apg141

Formed in:
- 2-Acyl-sn-glycero-3-phosphoethanolamine tetradec-7-enoyl + Phosphatidylglycerol ditetradec-7-enoyl <=> Glycerophosphoethanolamine + acyl phosphatidylglycerol tetradec-7-enoyl (rxn08826)
- 2-Acyl-sn-glycero-3-phosphoglycerol tetradec-7-enoyl + Phosphatidylglycerol ditetradec-7-enoyl <=> Glycerophosphoglycerol + acyl phosphatidylglycerol tetradec-7-enoyl (rxn08833)